CKAP5 (cytoskeleton associated protein 5)
Signalling relations curated in SPIKE. Organism: Homo sapiens.

Upstream: ATR regulates (effect not stated) CKAP5 by phosphorylation. QIN [Mu 2007, PMID 17478428]
Interacts with: GRB2 [PMID 17474147]; FYN [PMID 17474147]; TACC1 (Y2H) [PMID 11903063, 17145710]; MTTP [PMID 17474147]; NCK1 [PMID 17474147]; ABL1 [PMID 17474147]; SRC [PMID 17474147]; SLK [PMID 17474147]; NCOA1 [PMID 17474147]; PTPRN2 (Y2H) [PMID 17145710]; AURKA (Y2H) [PMID 17145710]; PLCG1 [PMID 17474147]; PIK3R1 [PMID 17474147]